Pathway: 7-cyano-7-deazaguanine biosynthesis
Organism: Escherichia coli O157:H7

Class: Purine metabolism

Member: 7-cyano-7-deazaguanine synthase, gene queC (Z0551), UniProt Q8XE52, EC 6.3.4.20
  7-carboxy-7-carbaguanine + NH4(+) + 2 ATP => 7-cyano-7-carbaguanine + 2 AMP + 2 diphosphate + 2 H(+) [RHEA:27982]
  7-carboxy-7-carbaguanine + ATP + H(+) => 7-carboxyadenylyl-7-carbaguanine + diphosphate [RHEA:85175]
  7-carboxyadenylyl-7-carbaguanine + NH4(+) => 7-amido-7-carbaguanine + AMP + 2 H(+) [RHEA:85179]
  7-amido-7-carbaguanine + ATP => 7-iminomethyladenylyl-7-carbaguanine + diphosphate [RHEA:85183]
  7-iminomethyladenylyl-7-carbaguanine => 7-cyano-7-carbaguanine + AMP + H(+) [RHEA:85187]
  Cofactors: Zn(2+)
  Evidence for the pathway: by sequence model
Member: 6-carboxy-5,6,7,8-tetrahydropterin synthase, gene queD (Z4075), UniProt P65871, EC 4.1.2.50
  7,8-dihydroneopterin 3'-triphosphate + H2O => 6-carboxy-5,6,7,8-tetrahydropterin + triphosphate + acetaldehyde + 2 H(+) [RHEA:27966]
  Cofactors: Zn(2+)
  Function: Catalyzes the conversion of 7,8-dihydroneopterin triphosphate (H2NTP) to 6-carboxy-5,6,7,8-tetrahydropterin (CPH4) and acetaldehyde. This reaction is the second step in the biosynthesis of 7-cyano-7-deazaguanine (preQ(0)), an intermediate in the biosynthesis of the 7-deazapurine nucleoside queuosine.
  Evidence for the pathway: by similarity
Member: 7-carboxy-7-deazaguanine synthase, gene queE (Z4089), UniProt P64555, EC 4.3.99.3
  6-carboxy-5,6,7,8-tetrahydropterin + H(+) = 7-carboxy-7-carbaguanine + NH4(+) [RHEA:27974]
  Cofactors: [4Fe-4S] cluster, S-adenosyl-L-methionine, Mg(2+)
  Evidence for the pathway: by sequence model
